Pathway: L-arginine biosynthesis
Organism: Burkholderia mallei (strain NCTC 10229)

Class: Amino-acid biosynthesis

Sub-pathway: L-arginine from L-ornithine and carbamoyl phosphate
Step 2 of 3: Argininosuccinate synthase, gene argG (BMA10229_A2061), UniProt A2S7V6, EC 6.3.4.5
  L-citrulline + L-aspartate + ATP = 2-(N(omega)-L-arginino)succinate + AMP + diphosphate + H(+) [RHEA:10932]
  Location: Cytoplasm
  Evidence for the pathway: by sequence model
Step 3 of 3: Argininosuccinate lyase, gene argH (BMA10229_A2991), UniProt A2SAG6, EC 4.3.2.1
  2-(N(omega)-L-arginino)succinate = fumarate + L-arginine [RHEA:24020]
  Location: Cytoplasm
  Evidence for the pathway: by sequence model

Sub-pathway: N(2)-acetyl-L-ornithine from L-glutamate
Step 2 of 4: Acetylglutamate kinase, gene argB (BMA10229_A2179), UniProt A2S874, EC 2.7.2.8
  N-acetyl-L-glutamate + ATP = N-acetyl-L-glutamyl 5-phosphate + ADP [RHEA:14629]
  Location: Cytoplasm
  Function: Catalyzes the ATP-dependent phosphorylation of N-acetyl-L-glutamate.
  Evidence for the pathway: by sequence model
